Unassigned in Escherichia coli IAI39
Subsystem of iECIAI39_1322, a genome-scale metabolic model of Escherichia coli IAI39. It holds 27 reactions and 34 genes.

1. Aconitate isomerase (spontaneous), EC 5.3.3.7
   Trans-Aconitate <-> Cis-Aconitate  (cytosol)
   Genes: none (spontaneous)
   Rhea 17266, 17268; KEGG R02244; MetaNetX MNXR95382

2. Trans-aconitate methyltransferase, EC 2.1.1.144
   Trans-Aconitate + S-Adenosyl-L-methionine -> E-3-carboxy-2-pentenedioate 6-methyl ester + S-Adenosyl-L-homocysteine  (cytosol)
   Genes: tam [ECIAI39_1782]
   Rhea 14971, 14970; KEGG R05763; MetaNetX MNXR95383

3. Apolipoprotein N-acyltransferase (phosphatidylethanolamine, periplasm)
   Applipoprotein + Phosphatidylethanolamine (dihexadecanoyl, n-C16:0) -> 2-Acyl-sn-glycero-3-phosphoethanolamine (n-C16:0) + Lipoprotein  (periplasm)
   Genes: lnt [ECIAI39_0624] and lpp [ECIAI39_1381]
   MetaNetX MNXR95782

4. Apolipoprotein N-acyltransferase (phosphatidylglycerol, periplasm)
   Applipoprotein + Phosphatidylglycerol (dihexadecanoyl, n-C16:0) -> 2-Acyl-sn-glycero-3-phosphoglycerol (n-C16:0) + Lipoprotein  (periplasm)
   Genes: lnt [ECIAI39_0624] and lpp [ECIAI39_1381]
   MetaNetX MNXR95784

5. Carbamate kinase, EC 2.7.2.2
   ATP + CO2 + Ammonium <-> ADP + Carbamoyl phosphate + 2 H+  (cytosol)
   Genes: ybcF [ECIAI39_0484] or yahI [ECIAI39_0364] or yqeA [ECIAI39_3289]
   Rhea 10154, 10152; KEGG R00150; MetaNetX MNXR96482

6. Choline dehydrogenase, EC 1.1.1.1
   Choline + NAD+ -> Betaine aldehyde + H+ + NADH  (cytosol)
   Genes: betA [ECIAI39_0375]
   Rhea 33054, 33052; KEGG R08557; MetaNetX MNXR96697

7. Betaine-aldehyde dehydrogenase, EC 1.2.1.8
   Betaine aldehyde + H2O + NAD+ -> Glycine betaine + 2 H+ + NADH  (cytosol)
   Genes: betB [ECIAI39_0374]
   Rhea 15305, 15306; KEGG R02565; MetaNetX MNXR96237

8. Betaine-aldehyde dehydrogenase, EC 1.2.1.8
   Betaine aldehyde + H2O + NADP+ -> Glycine betaine + 2 H+ + NADPH  (cytosol)
   Genes: betB [ECIAI39_0374]
   Rhea 30070, 30069; KEGG R02566; MetaNetX MNXR96238

9. Catalase, EC 1.11.1.21, 1.11.1.6
   2 Hydrogen peroxide -> 2 H2O + O2  (cytosol)
   Genes: katE [ECIAI39_1322] or katG [ECIAI39_3046]
   Rhea 20309, 20310; KEGG R00009; MetaNetX MNXR96455 Closed in the default model.

10. Cyanide sulfurtransferase, EC 2.8.1.1
   Hydrogen cyanide + Thiosulfate -> H+ + Sulfite + Thiocyanate  (cytosol)
   Genes: glpE [ECIAI39_3905]
   Rhea 16883, 16884; KEGG R01931; MetaNetX MNXR138187

11. DsbA protein reoxidation reaction (aerobic)
   Periplasmic protein disulfide isomerase I (reduced) [periplasm] + Ubiquinone-8 [cytosol] -> Periplasmic protein disulfide isomerase I (oxidized) [periplasm] + Ubiquinol-8 [cytosol]
   Genes: dsbA [ECIAI39_3140] and dsbB [ECIAI39_1885]
   MetaNetX MNXR97791

12. DsbA protein reoxidation reaction (anaerobic)
   Periplasmic protein disulfide isomerase I (reduced) [periplasm] + Menaquinone 8 [cytosol] -> Periplasmic protein disulfide isomerase I (oxidized) [periplasm] + Menaquinol 8 [cytosol]
   Genes: dsbA [ECIAI39_3140] and dsbB [ECIAI39_1885]
   MetaNetX MNXR97792

13. DsbC:glutathione thiotransferase
   Protein disulfide isomerase II (oxidized) + 2 Reduced glutathione -> Protein disulfide isomerase II (reduced) + Oxidized glutathione  (periplasm)
   Genes: dsbC [ECIAI39_3309]
   MetaNetX MNXR97793

14. DsbD reductase
   Fused thiol:disulfide interchange protein (oxidized) + Reduced thioredoxin -> Fused thiol:disulfide interchange protein (reduced) + Oxidized thioredoxin  (cytosol)
   Genes: (dipZ [ECIAI39_4601] and trxC [ECIAI39_2790]) or (dipZ [ECIAI39_4601] and trxA [ECIAI39_3006])
   MetaNetX MNXR97794

15. DsbG:glutathione thiotransferase
   Periplasmic disulfide isomerase/thiol-disulphide oxidase (oxidized) + 2 Reduced glutathione -> Periplasmic disulfide isomerase/thiol-disulphide oxidase (reduced) + Oxidized glutathione  (periplasm)
   Genes: dsbG [ECIAI39_0582]
   MetaNetX MNXR97795

16. Flavodoxin reductase (NADPH)
   2 Flavodoxin semi oxidized + NADPH -> 2 Flavodoxin reduced + H+ + NADP+  (cytosol)
   Genes: (fldA [ECIAI39_0642] and fpr [ECIAI39_3072]) or (fldB [ECIAI39_3311] and fpr [ECIAI39_3072])
   MetaNetX MNXR99599

17. Glutaredoxin reductase, EC 1.8.4.2
   Glutaredoxin (oxidized) + 2 Reduced glutathione -> Glutaredoxin (reduced) + Oxidized glutathione  (cytosol)
   Genes: grxB [ECIAI39_2099] or grxC [ECIAI39_4131] or ydhD [ECIAI39_1402] or grxA [ECIAI39_0828]
   MetaNetX MNXR100431

18. Glutathione peridoxase, EC 1.11.1.9
   2 Reduced glutathione + Hydrogen peroxide -> Oxidized glutathione + 2 H2O  (cytosol)
   Genes: btuE [ECIAI39_1343]
   Rhea 16833, 16836; KEGG R00274; MetaNetX MNXR100446

19. HCO3 equilibration reaction, EC 4.2.1.1
   CO2 + H2O <-> H+ + Bicarbonate  (cytosol)
   Genes: can [ECIAI39_0126] or cynT [ECIAI39_0339]
   Rhea 10749, 10748; KEGG R10092, R00132; MetaNetX MNXR100482

20. Oxamate transcarbamoylase, EC 2.1.3.5
   Oxalureate + Phosphate -> Carbamoyl phosphate + Oxamate  (cytosol)
   Rhea 22986, 22985; KEGG R02937; MetaNetX MNXR102236

21. Phosphonate hydrogenase (periplasm)
   H2O + Phosphonate -> Hydrogen + Phosphate  (periplasm)
   Genes: phoA [ECIAI39_0298]
   Rhea 29453, 29454; MetaNetX MNXR103149

22. Selenophosphate synthase, EC 2.7.9.3
   ATP + H2O + Selenide -> AMP + Phosphate + Selenophosphate  (cytosol)
   Genes: selD [ECIAI39_1292]
   Rhea 18740, 18739; KEGG R03595; MetaNetX MNXR104322

23. Superoxide dismutase, EC 1.15.1.1
   2 H+ + 2 Superoxide anion -> Hydrogen peroxide + O2  (cytosol)
   Genes: sodA [ECIAI39_3087] or sodB [ECIAI39_1400]
   Rhea 20696, 20699; KEGG R00275; MetaNetX MNXR104498 Closed in the default model.

24. Superoxide dismutase, EC 1.15.1.1
   2 H+ + 2 Superoxide anion -> Hydrogen peroxide + O2  (periplasm)
   Genes: sodC [ECIAI39_1409]
   Rhea 20696, 20699; KEGG R00275; MetaNetX MNXR104498 Closed in the default model.

25. Hydrogen peroxide reductase (thioredoxin), EC 1.11.1.15, 1.11.1.16
   Hydrogen peroxide + Reduced thioredoxin -> 2 H2O + Oxidized thioredoxin  (cytosol)
   Genes: (bcp [ECIAI39_2619] and trxA [ECIAI39_3006]) or (bcp [ECIAI39_2619] and trxC [ECIAI39_2790]) or btuE [ECIAI39_1343]
   MetaNetX MNXR104815

26. Uricase, EC 1.7.3.3
   2 H2O + O2 + Urate -> Allantoin + CO2 + Hydrogen peroxide  (cytosol)
   Rhea 30654, 30652; MetaNetX MNXR105159

27. Flavodoxin reductase (NADPH), EC 1.19.1.1
   Flavodoxin (oxidized) - obsolete + H+ + NADPH -> Flavodoxin (reduced) - obsolete + NADP+  (cytosol)
   Genes: (fldA [ECIAI39_0642] and fpr [ECIAI39_3072]) or (fldB [ECIAI39_3311] and fpr [ECIAI39_3072])
   KEGG R11485; MetaNetX MNXR99598